Organism: Mus musculus
Source: MetaMarkers
Tissue: bone marrow

Top markers by recurrence across datasets (200):
Ly6d, Siglech, Cox6a2, Mpeg1, Irf8, Cd7, Bst2, Pld4, Atp1b1, Ctsh, Ctss, Cybb, Ctsl, Ccr9, Ccnd1, Cd74, Klrd1, Tyrobp, Lsp1, Fcer1g, Ly86, Spib, Kmo, Upb1, Pacsin1,
Nucb2, Klf2, Ly6c2, Lifr, Lgals3, Psap, Grn, Lgals1, Ctsb, Tcf4, Serp1, Selplg, Sell, Plac8, Fth1, Gnas, Npc2, Rpl31, Actb, Bcl11a, Unc93b1, Ly6e, Cst3, Rnase6, Coro1a,
Pgls, H13, Gsn, H2-DMa, Emp3, Ptms, Ifi27l2a, Gltp, Ahnak, S100a6, Ptprc, Tmsb4x, Tmem229b, Slc44a2, Reep5, Rac2, Fyn, Ctsz, Cd164, Dap, Rps6ka1, Serinc3, Ptpn6, Sec24d, Fyb1,
Tapbp, Atp6v1g1, Jaml, H3f3b, Stx7, Manf, Kctd12, Tex2, Pafah1b3, Ptprcap, Gng2, Sp100, Snx18, Sec61b, Ucp2, Lair1, Septin11, Stat1, Gnai2, Evi2a, H2-Aa, Tmsb10, Bmyc, Itm2b, Arhgdia,
Rnd3, Arhgef6, Psmb8, Iqgap1, Lat2, Rap1a, Gns, Btg1, Tle5, Tagln2, Pltp, BC005537, Snx5, Tram1, Arhgap17, Ms4a6c, Calm1, Carmil1, Cnp, Septin9, Atp13a2, Psme1, Erp29, H2-Eb1, Prr13,
Hcls1, H2-K1, Gapt, Flt3, Cnpy3, Fcrla, Rhoa, Prkcd, Cd53, Clec10a, Mgat1, Napsa, Cd52, Cd37, Macroh2a1, Gm2a, Pitpna, Itgb7, Plekhm3, Alox5ap, Cdh5, Cxxc5, H2-T23, Mctp2, Ppib,
Scpep1, Pkp3, Septin1, Prkca, Tpd52, Rpl10, Pkig, Havcr1, Irf2bp2, Card11, Kbtbd11, Lyn, Tpm4, Atp6v1d, Shisa5, Ier5, Sdc4, Arpc5, Capzb, Tsc22d1, Hsp90b1, Rexo2, Gng10, Sorl1, Gabarap,
Itpr1, Eepd1, Sec11c, Stambpl1, Sp140, Gna11, Arl6ip5, Tmem163, Rpgrip1, Litaf, Gpr171, Hspa5, Ptger4, Calcoco1, Gpcpd1, Gna15, Blnk, Spcs1, Plxnb2, Klk1, Cd68, Tspan13, Man1c1, Tmbim6, Clcn5

Cell type: macrophage
